Gene set: LEE_COLD-TRANSIENTLY_DN
Species: Arabidopsis thaliana
Database: PlantGSEA
Description: Down-regulated (ETU) Gene List-Cold Early Transiently . (Table S 7 PubmedID:16214899)

To understand the gene network controlling tolerance to cold stress, we performed an Arabidopsis thaliana genome transcript expression profile using Affymetrix GeneChips that contain 24,000 genes. We statistically determined 939 cold-regulated genes with 655 upregulated and 284 downregulated. A large number of early cold-responsive genes encode transcription factors that likely control late-responsive genes, suggesting a multitude of transcriptional cascades. In addition, many genes involved in chromatin level and posttranscriptional regulation were also cold regulated, suggesting their involvement in cold-responsive gene regulation. A number of genes important for the biosynthesis or signaling of plant hormones, such as abscisic acid, gibberellic acid, and auxin, are regulated by cold stress, which is of potential importance in coordinating cold tolerance with growth and development. We compared the cold-responsive transcriptomes of the wild type and inducer of CBF expression 1 (ice1), a mutant defective in an upstream transcription factor required for chilling and freezing tolerance. The transcript levels of many cold-responsive genes were altered in the ice1 mutant not only during cold stress but also before cold treatments. Our study provides a global picture of the Arabidopsis cold-responsive transcriptome and its control by ICE1 and will be valuable for understanding gene regulation under cold stress and the molecular mechanisms of cold tolerance
Authors: Liming Lai and Xijin Ge
Collection: Literature

Genes (17):
- AT2G23900 (Pectin lyase-like superfamily protein)
- AT1G36730 (Translation initiation factor IF2/IF5)
- GTE2 (global transcription factor group E2)
- AT3G26510 (Octicosapeptide/Phox/Bem1p family protein)
- AGP27 (arabinogalactan protein 27)
- AT1G10150 (Carbohydrate-binding protein)
- AT4G38840 (SAUR-like auxin-responsive protein family)
- SAUR36 (SAUR-like auxin-responsive protein family)
- AT2G02520 (RNA-directed DNA polymerase (reverse transcriptase)-related family protein)
- APS2 (Pseudouridine synthase/archaeosine transglycosylase-like family protein)
- AT4G05460 (RNI-like superfamily protein)
- AT1G33070 (MADS-box family protein)
- AT1G77840 (Translation initiation factor IF2/IF5)
- LBD37 (LOB domain-containing protein 37)
- BRH1 (brassinosteroid-responsive RING-H2)
- AT5G47830 (uncharacterized protein)
- AT5G37930 (Protein with RING/U-box and TRAF-like domain)
